Reaction: S-(hydroxymethyl)glutathione:NADP+ oxidoreductase
KEGG reaction R07140

[Equation]
S-(Hydroxymethyl)glutathione + NADP+ <=> S-Formylglutathione + NADPH + H+

[Compounds]
- NADPH (C00005, C21H30N7O17P3)
- NADP+ (C00006, C21H29N7O17P3)
- H+ (C00080, H)
- S-Formylglutathione (C01031, C11H17N3O7S)
- S-(Hydroxymethyl)glutathione (C14180, C11H19N3O7S)

[Substrate-product pairs]
- NADPH / NADP+ (RC00001)
- S-Formylglutathione / S-(Hydroxymethyl)glutathione (RC01715)

[Enzymes]
- S-(hydroxymethyl)glutathione dehydrogenase (EC 1.1.1.284)

[Cross-references]
- RHEA: 19984
